Curated chemical-gene interactions, Comparative Toxicogenomics Database (part 1 of 2)
Organism: Homo sapiens

The compound results in increased expression of mRNA:
- ALS2, ARL5B, BHLHE40, CCNL1, CNTNAP3B, CSRNP1, DUSP8, EGR1, EIF4A2, FOS, GEM, HES1, MCL1, NFKBIA, NR4A1, NR4A2, PAXBP1, PHTF2, RASD1, RND1, RSRC2, RSRP1, SDCBP2, SETD4, SKIL, UBOX5, YAF2, ZFP37, ZRSR2P1 (PMID 23416264)
- CCL2, IL1B, IL6, PTGS1, PTGS2 (PMID 17050345)
- COL1A2, FN1 (PMID 11343241)
- CXCL8, TNF (PMID 11344824)
- CYBB, XDH (PMID 18845238)
- JUN, MMP11 (PMID 11978551)
- BAX (PMID 16814256)
- CNR1 (PMID 21863215)
- MMP2 (PMID 7934638)
- MMP9 (PMID 19110045)
- NCOA4 (PMID 35595033)
- SMOX (PMID 23707493)
- SPP1 (PMID 18703563)
- TGFB1 (PMID 16025520)

The compound results in decreased expression of mRNA:
- DKK1, FOXQ1, HILPDA, MAT2A, MBLAC2, MIR22HG, NABP1, PHLPP2, PKDCC, PNRC2, PPP1R10, RFXAP, RHOBTB1, SFT2D3, SKIDA1, ST20-AS1, STOX2, ZC3HAV1, ZNF226 (PMID 23416264)
- FTH1, PINK1, PRKN (PMID 35595033)
- BCL2 (PMID 16814256)
- CHKA (PMID 29110037)
- COL4A1 (PMID 8135774)
- HAMP (PMID 16737972)
- MMP1 (PMID 7934638)
- POLD4 (PMID 33064461)

The compound results in increased expression of protein:
- CCR2, SELP, TNF (PMID 19036374)
- BAX, DNM1L (PMID 35158046)
- CXCL8, IL1B (PMID 11344824)
- DDIT3, SREBF1 (PMID 12612910)
- NOS2, XDH (PMID 18845238)
- COL1A1 (PMID 17030193)
- FANCD2 (PMID 18482162)
- FN1 (PMID 8135774)
- IFNB1 (PMID 15885616)
- JUN (PMID 11978551)
- SPP1 (PMID 18703563)
- TFRC (PMID 35595033)
- TGFB1 (PMID 16025520)

The compound results in decreased expression of protein:
- FTH1, PINK1, PRKN, SQSTM1 (PMID 35595033)
- BCL2, MFN1, OPA1 (PMID 35158046)
- EPAS1, HIF1A (PMID 35504338)
- COL4A1 (PMID 8135774)

The compound results in increased phosphorylation of protein:
- MAPK1, MAPK3 (PMID 11343241)
- MAPK8, MAPK9 (PMID 19110045)
- HSF1 (PMID 35504338)
- SMAD3 (PMID 16025520)

The compound results in increased activity of protein:
- ABL1 (PMID 17030193)
- CASP3 (PMID 14722101)
- GLRA1 (PMID 11707631)
- JUN (PMID 10799556)
- RPS6KB1 (PMID 16962100)

The compound results in decreased activity of protein:
- ACHE (PMID 8292740)
- CAT (PMID 11344824)
- ODC1 (PMID 3986791)

The compound affects the localization of protein:
- OCLN (PMID 22563376)
- RELA (PMID 14619338)
- TJP1 (PMID 17991733)

The compound results in increased cleavage of protein:
- CASP3, PARP1 (PMID 35158046)

The compound results in decreased phosphorylation of protein:
- EIF4EBP1, MTOR (PMID 16962100)

The compound binds to protein:
- ALDH3B1 (PMID 20699116)

The compound affects the expression of mRNA:
- CDKN1A (PMID 29110037)

The compound results in increased secretion of protein:
- CSF2 (PMID 14619338)

The compound results in increased degradation of protein:
- NFKBIA (PMID 10799556)

Interactions in context:
- ABL1 protein promotes the reaction [the compound results in increased phosphorylation of and results in decreased activity of PPARG protein] (PMID 17030193)
- Imatinib Mesylate inhibits the reaction [the compound results in increased activity of ABL1 protein] (PMID 17030193)
- [ADH1B protein results in increased metabolism of Ethanol] which results in increased chemical synthesis of the compound (PMID 15499379)
- ADH1B protein results in increased oxidation of the compound (PMID 23220590)
- Cimetidine inhibits the reaction [ADH1B protein results in increased oxidation of the compound] (PMID 23220590)
- [ADH1C protein results in increased metabolism of Ethanol] which results in increased chemical synthesis of the compound (PMID 15138216)
- ADH4 promoter polymorphism affects the abundance of the compound (PMID 19182438)
- ADH4 protein results in increased abundance of the compound (PMID 19182438)
- ADIPOQ protein inhibits the reaction [the compound results in decreased expression of BCL2 mRNA] (PMID 16814256)
- ADIPOQ protein inhibits the reaction [the compound results in increased activity of CASP3 protein] (PMID 16814256)
- ADIPOQ protein inhibits the reaction [the compound results in increased expression of BAX mRNA] (PMID 16814256)
- ALDH1A1 protein results in increased oxidation of the compound (PMID 18940187, 23220590)
- Cimetidine inhibits the reaction [ALDH1A1 protein results in increased oxidation of the compound] (PMID 23220590)
- [ALDH1B1 protein co-treated with NAD] results in increased metabolism of the compound (PMID 7779080)
- ALDH2 gene polymorphism affects the oxidation of the compound (PMID 19393179)
- ALDH2 gene polymorphism affects the susceptibility to the compound (PMID 15840430)
- ALDH2 gene polymorphism results in decreased metabolism of the compound (PMID 8512495)
- ALDH2 protein polymorphism affects the metabolism of the compound (PMID 11744614)
- ALDH2 protein polymorphism results in decreased metabolism of the compound (PMID 15380331)
- ALDH2 protein results in decreased susceptibility to the compound (PMID 14722101)
- ALDH2 protein results in increased chemical synthesis of the compound (PMID 10940605)
- ALDH2 protein results in increased metabolism of the compound (PMID 10780266, 10826103, 15380331)
- ALDH2 protein results in increased oxidation of the compound (PMID 18940187, 19393179)
- ALDH2 protein results in increased susceptibility to the compound (PMID 15840430)
- ALDH3A1 protein results in increased oxidation of the compound (PMID 18940187)
- ALDH9A1 protein results in increased oxidation of the compound (PMID 18940187)
- Silybin inhibits the reaction [the compound results in increased expression of BAX protein] (PMID 35158046)
- Silybin inhibits the reaction [Staurosporine promotes the reaction [the compound results in increased expression of BAX protein]] (PMID 35158046)
- Staurosporine promotes the reaction [the compound results in increased expression of BAX protein] (PMID 35158046)
- Silybin inhibits the reaction [the compound results in decreased expression of BCL2 protein] (PMID 35158046)
- Silybin inhibits the reaction [Staurosporine promotes the reaction [the compound results in decreased expression of BCL2 protein]] (PMID 35158046)
- Staurosporine promotes the reaction [the compound results in decreased expression of BCL2 protein] (PMID 35158046)
- alpha-Tocopherol inhibits the reaction [the compound results in increased activity of CASP3 protein] (PMID 14722101)
- SB 203580 inhibits the reaction [the compound results in increased activity of CASP3 protein] (PMID 14722101)
- Silybin inhibits the reaction [the compound results in increased cleavage of CASP3 protein] (PMID 35158046)
- U 0126 inhibits the reaction [the compound results in increased activity of CASP3 protein] (PMID 14722101)
- CGA protein results in increased abundance of the compound (PMID 22285649)
- 2-(2-amino-3-methoxyphenyl)-4H-1-benzopyran-4-one inhibits the reaction [the compound results in increased expression of COL1A1 protein] (PMID 17030193)
- [the compound results in increased phosphorylation of and results in decreased activity of PPARG protein] which results in increased expression of COL1A1 protein (PMID 17030193)
- Imatinib Mesylate inhibits the reaction [the compound results in increased expression of COL1A1 mRNA] (PMID 17030193)
- Imatinib Mesylate inhibits the reaction [the compound results in increased expression of COL1A1 protein] (PMID 17030193)
- MAPK1 protein promotes the reaction [the compound results in increased expression of COL1A1 protein] (PMID 17030193)
- MAPK3 protein promotes the reaction [the compound results in increased expression of COL1A1 protein] (PMID 17030193)
- PPARG protein promotes the reaction [the compound results in increased expression of COL1A1 mRNA] (PMID 17030193)
- PPARG protein promotes the reaction [the compound results in increased expression of COL1A1 protein] (PMID 17030193)
- PRKCD protein promotes the reaction [the compound results in increased expression of COL1A1 protein] (PMID 17030193)
- rottlerin inhibits the reaction [the compound results in increased expression of COL1A1 mRNA] (PMID 17030193)
- rottlerin inhibits the reaction [the compound results in increased expression of COL1A1 protein] (PMID 17030193)
- 2-(2-amino-3-methoxyphenyl)-4H-1-benzopyran-4-one inhibits the reaction [the compound results in increased expression of COL1A2 mRNA] (PMID 11343241)
- 4-hydroxymercuribenzoate inhibits the reaction [the compound results in increased expression of COL1A2 mRNA] (PMID 11343241)
- calphostin C inhibits the reaction [the compound results in increased expression of COL1A2 mRNA] (PMID 11343241)
- Sirolimus inhibits the reaction [the compound results in increased expression of COL1A2 mRNA] (PMID 11343241)
- SMAD3 protein promotes the reaction [the compound results in increased expression of COL1A2 mRNA] (PMID 16025520)
- SMAD4 protein promotes the reaction [the compound results in increased expression of COL1A2 mRNA] (PMID 16025520)
- SP1 protein promotes the reaction [the compound results in increased expression of COL1A2 mRNA] (PMID 16025520)
- Wortmannin inhibits the reaction [the compound results in increased expression of COL1A2 mRNA] (PMID 11343241)
- TGFB1 protein inhibits the reaction [the compound results in decreased expression of COL4A1 protein] (PMID 8135774)
- the compound results in increased expression of and results in increased secretion of CXCL8 protein (PMID 15698409)
- IL10 protein promotes the reaction [the compound results in increased secretion of CXCL8 protein] (PMID 15698409)
- IL4 protein inhibits the reaction [the compound results in increased expression of and results in increased secretion of CXCL8 protein] (PMID 15698409)
- CYP2E1 protein results in increased metabolism of the compound (PMID 10826103)
- [CYP2E1 protein results in increased metabolism of Ethanol] which results in increased abundance of the compound (PMID 18845238)
- Silybin inhibits the reaction [the compound results in increased expression of DNM1L protein] (PMID 35158046)
- chelerythrine inhibits the reaction [EGF protein inhibits the reaction [the compound affects the localization of TJP1 protein]] (PMID 17991733)
- chelerythrine inhibits the reaction [EGF protein results in decreased susceptibility to the compound] (PMID 17991733)
- EGF protein inhibits the reaction [the compound affects the localization of OCLN protein] (PMID 17991733)
- EGF protein inhibits the reaction [the compound affects the localization of TJP1 protein] (PMID 17991733)
- EGF protein inhibits the reaction [the compound results in increased transport of Inulin] (PMID 17991733)
- EGF protein results in decreased susceptibility to the compound (PMID 17991733)
- PLCG1 protein affects the reaction [EGF protein inhibits the reaction [the compound affects the localization of OCLN protein]] (PMID 17991733)
- PLCG1 protein affects the reaction [EGF protein inhibits the reaction [the compound affects the localization of TJP1 protein]] (PMID 17991733)
- PRKCB protein affects the reaction [EGF protein inhibits the reaction [the compound results in increased transport of Inulin]] (PMID 17991733)
- PRKCB protein affects the reaction [EGF protein results in decreased susceptibility to the compound] (PMID 17991733)
- PRKCE protein affects the reaction [EGF protein inhibits the reaction [the compound results in increased transport of Inulin]] (PMID 17991733)
- PRKCE protein affects the reaction [EGF protein results in decreased susceptibility to the compound] (PMID 17991733)
- Ro 32-0432 inhibits the reaction [EGF protein inhibits the reaction [the compound affects the localization of TJP1 protein]] (PMID 17991733)
- Ro 32-0432 inhibits the reaction [EGF protein results in decreased susceptibility to the compound] (PMID 17991733)
- Sirolimus promotes the reaction [the compound results in decreased phosphorylation of EIF4EBP1 protein] (PMID 16962100)
- oxalylglycine inhibits the reaction [the compound results in decreased expression of EPAS1 protein] (PMID 35504338)
- VH298 inhibits the reaction [the compound results in decreased expression of EPAS1 protein] (PMID 35504338)
- 4-hydroxymercuribenzoate inhibits the reaction [the compound results in increased expression of FN1 mRNA] (PMID 11343241)
- calphostin C inhibits the reaction [the compound results in increased expression of FN1 mRNA] (PMID 11343241)
- TGFB1 protein promotes the reaction [the compound results in increased expression of FN1 protein] (PMID 8135774)
- PINK1 protein inhibits the reaction [the compound results in decreased expression of FTH1 protein] (PMID 35595033)
- PRKN protein inhibits the reaction [the compound results in decreased expression of FTH1 protein] (PMID 35595033)
- Silybin inhibits the reaction [the compound results in decreased expression of FTH1 mRNA] (PMID 35595033)
- Silybin inhibits the reaction [the compound results in decreased expression of FTH1 protein] (PMID 35595033)
- [MPO protein co-treated with XDH protein co-treated with the compound co-treated with Serotonin] affects the metabolism of and binds to GAPDH protein (PMID 23009681)
- the compound results in increased activity of and results in increased secretion of GPT protein (PMID 35158046)
- Silybin inhibits the reaction [the compound results in increased activity of GPT protein] (PMID 35158046)
- the compound inhibits the reaction [Ethanol results in decreased expression of HAMP mRNA] (PMID 16737972)
- oxalylglycine inhibits the reaction [the compound results in decreased expression of HIF1A protein] (PMID 35504338)
- VH298 inhibits the reaction [the compound results in decreased expression of HIF1A protein] (PMID 35504338)
- IL4 protein inhibits the reaction [the compound results in increased degradation of NFKBIA protein] (PMID 15698409)
- the compound results in increased expression of and affects the localization of ITPR1 protein (PMID 17241155)
- ITPR1 protein promotes the reaction [the compound metabolite results in increased abundance of Calcium] (PMID 17241155)
- JUN protein promotes the reaction [the compound results in increased expression of MMP11 mRNA] (PMID 11978551)
- 2-(2-amino-3-methoxyphenyl)-4H-1-benzopyran-4-one inhibits the reaction [the compound results in increased phosphorylation of and results in increased activity of MAPK1 protein] (PMID 17030193)
- 2-(2-amino-3-methoxyphenyl)-4H-1-benzopyran-4-one inhibits the reaction [the compound results in increased phosphorylation of MAPK1 protein] (PMID 11343241)
- 4-hydroxymercuribenzoate inhibits the reaction [the compound results in increased phosphorylation of MAPK1 protein] (PMID 11343241)
- the compound results in increased phosphorylation of and results in increased activity of MAPK1 protein (PMID 14722101, 17030193)
- calphostin C inhibits the reaction [the compound results in increased phosphorylation of MAPK1 protein] (PMID 11343241)
- Imatinib Mesylate inhibits the reaction [the compound results in increased phosphorylation of and results in increased activity of MAPK1 protein] (PMID 17030193)
- rottlerin inhibits the reaction [the compound results in increased phosphorylation of and results in increased activity of MAPK1 protein] (PMID 17030193)
- 2-(2-amino-3-methoxyphenyl)-4H-1-benzopyran-4-one inhibits the reaction [the compound results in increased phosphorylation of and results in increased activity of MAPK3 protein] (PMID 17030193)
- 2-(2-amino-3-methoxyphenyl)-4H-1-benzopyran-4-one inhibits the reaction [the compound results in increased phosphorylation of MAPK3 protein] (PMID 11343241)
- 4-hydroxymercuribenzoate inhibits the reaction [the compound results in increased phosphorylation of MAPK3 protein] (PMID 11343241)
- the compound results in increased phosphorylation of and results in increased activity of MAPK3 protein (PMID 14722101, 17030193)
- calphostin C inhibits the reaction [the compound results in increased phosphorylation of MAPK3 protein] (PMID 11343241)
- Imatinib Mesylate inhibits the reaction [the compound results in increased phosphorylation of and results in increased activity of MAPK3 protein] (PMID 17030193)
- rottlerin inhibits the reaction [the compound results in increased phosphorylation of and results in increased activity of MAPK3 protein] (PMID 17030193)
- Hesperidin inhibits the reaction [the compound results in increased phosphorylation of MAPK8 protein] (PMID 19110045)
- Hesperidin inhibits the reaction [the compound results in increased phosphorylation of MAPK9 protein] (PMID 19110045)
- Silybin inhibits the reaction [the compound results in decreased expression of MFN1 protein] (PMID 35158046)
- the compound results in increased expression of and results in increased activity of MMP9 protein (PMID 19110045)
- Hesperidin inhibits the reaction [the compound results in increased expression of and results in increased activity of MMP9 protein] (PMID 19110045)
- Hesperidin inhibits the reaction [the compound results in increased expression of MMP9 mRNA] (PMID 19110045)
- [MPO protein co-treated with XDH protein co-treated with the compound] promotes the reaction [Serotonin binds to Acetylcysteine] (PMID 23009681)
- Silybin inhibits the reaction [the compound results in increased expression of NCOA4 mRNA] (PMID 35595033)
- the compound results in increased activity of [RELA protein binds to NFKB1 protein] (PMID 10799556)
- the compound results in increased activity of [NFKBIA protein binds to NFKB2 protein] (PMID 10799556)
- the compound results in increased phosphorylation of and results in increased degradation of NFKBIA protein (PMID 19110045)
- [the compound results in increased expression of NOS2 protein] which results in increased abundance of Nitric Oxide (PMID 18845238)
- Silybin inhibits the reaction [the compound results in decreased expression of OPA1 protein] (PMID 35158046)
- OVCA2 gene mutant form results in increased susceptibility to the compound (PMID 31059574)
- Silybin inhibits the reaction [the compound results in increased cleavage of PARP1 protein] (PMID 35158046)
- Silybin inhibits the reaction [Staurosporine promotes the reaction [the compound results in increased cleavage of PARP1 protein]] (PMID 35158046)
- Staurosporine promotes the reaction [the compound results in increased cleavage of PARP1 protein] (PMID 35158046)
- Silybin inhibits the reaction [the compound results in decreased expression of PINK1 mRNA] (PMID 35595033)
- Silybin inhibits the reaction [the compound results in decreased expression of PINK1 protein] (PMID 35595033)
- the compound inhibits the reaction [GW 7647 results in increased activity of PPARA protein] (PMID 18003597)
- 2-(2-amino-3-methoxyphenyl)-4H-1-benzopyran-4-one inhibits the reaction [the compound inhibits the reaction [Rosiglitazone results in increased activity of PPARG protein]] (PMID 17030193)
- 2-(2-amino-3-methoxyphenyl)-4H-1-benzopyran-4-one inhibits the reaction [the compound results in increased phosphorylation of and results in decreased activity of PPARG protein] (PMID 17030193)
- the compound inhibits the reaction [Rosiglitazone results in increased activity of PPARG protein] (PMID 17030193)
- the compound results in increased phosphorylation of and results in decreased activity of PPARG protein (PMID 17030193)
- Imatinib Mesylate inhibits the reaction [the compound results in increased phosphorylation of and results in decreased activity of PPARG protein] (PMID 17030193)
- U 0126 inhibits the reaction [the compound inhibits the reaction [Rosiglitazone results in increased activity of PPARG protein]] (PMID 17030193)
- U 0126 inhibits the reaction [the compound results in increased phosphorylation of and results in decreased activity of PPARG protein] (PMID 17030193)
- the compound results in increased phosphorylation of and results in increased activity of PRKCD protein (PMID 17030193)
- Imatinib Mesylate inhibits the reaction [the compound results in increased phosphorylation of and results in increased activity of PRKCD protein] (PMID 17030193)
- Silybin inhibits the reaction [the compound results in decreased expression of PRKN mRNA] (PMID 35595033)

Compound: Acetaldehyde (MeSH D000079)
